Enzyme: Ripk3
Organism: Mus musculus
Source: iPTMnet
Note: the organism is that of the substrates

Substrates (phosphorylation sites) (1):
- Ripk3 (receptor-interacting serine-threonine kinase 3): S232 (UniProt); T231 (UniProt); PMID 23612963
